acacetin
Mus musculus, Comparative Toxicogenomics Database, MeSH C023717

Acacetin results in increased expression of mRNA:
- Cyp1b1, Ugt1a1 (PMID 31621310)
